Transport systems of one family in the Transporter Classification Database (Pore-Forming Toxins (Proteins and Peptides)).

The HIV-1 TAT peptide derives from the 101aa Tat protein (facilitates transport of drugs and macromolecules across membranes) (Herce and Garcia, 2007). TAT peptides can traverse cell membranes and generate pores in artificial membranes (Ciobanasu et al., 2010). Anionic lipids accelerate peptide permeation. Cholesterol hinders transmembrane pore formation and thus modulates solute permeability (Hu and Patel 2016).
Example: TAT peptide of HIV (11aas; 1JM4_A) TAT protein (Q8UMQ1) [Virus]
Substrates: peptide
Protein: Q8UMQ1 - Tat protein - Human immunodeficiency virus 1 - 1 TMS - Host nucleus
PMIDs: 11562543

Tat protein, of 112 aas and possibly 1 TMS.
Example: Tat protein of Simian immunodeficiency virus (SIV)
Protein: ALS54548.1 - tat protein - Simian immunodeficiency virus

Tat protein of 103 aas and possibly 1 TMS.
Example: Tat protein of bovine immunodeficiency virus
Protein: AAA42775.1 - tat protein - Bovine immunodeficiency virus R29

Tat1 protein of 97 aas and possibly one TMS.
Example: Tat protein of Jembrana disease virus
Protein: NP_042687 - NP_042687.1 tat protein - Jembrana disease virus

Tat protein of 74 aas and possibly one TMS.
Example: Tat protein of Rabbit endogenous lentivirus type K
Protein: AZY88389.1 - tat protein - Rabbit endogenous lentivirus type K

This is The HIV-1 TAT Peptide Translocator (HIV-TAT1) Family (TC 1.C.101).